Target: TTLL5
Organism: Homo sapiens
Identifier: Q6EMB2
Protein name: Tubulin polyglutamylase TTLL5

Regulation collected from pathway and interaction resources:
- AR (Androgen receptor) regulates transcription of TTLL5 [HTRIdb; PMID 20610535]
- CTNNB1 (Catenin beta-1) induces transcription of TTLL5 [TFactS; PMID 17273793]
- Binding partners, no direction known: CDKN1A [HPRD, SPIKE; PMID 16169070]

Intercellular roles and location: intracellular